MNXR102699: PI34P5K 20 4 20 4

Reaction: Pail345p hs 20 4 20 4 + ADP = Pail34p hs 20 4 20 4 + ATP
Not balanced or not checked.
Compounds:
- Pail345p hs 20 4 20 4 (MNXM147558; biggM:pail345p_hs_20_4_20_4)
- ADP (MNXM40333; chebi:456216), C10H12N5O10P2, charge -3, SMILES NC1=NC=NC2=C1N=CN2[C@@H]1O[C@H](COP(=O)([O-])OP(=O)([O-])[O-])[C@@H](O)[C@H]1O
- Pail34p hs 20 4 20 4 (MNXM148407; biggM:pail34p_hs_20_4_20_4)
- ATP (MNXM3; chebi:30616), C10H12N5O13P3, charge -4, SMILES NC1=NC=NC2=C1N=CN2[C@@H]1O[C@H](COP(=O)([O-])OP(=O)([O-])OP(=O)([O-])[O-])[C@@H](O)[C@H]1O

The same reaction in each source database:
- BiGG PI34P5K_20_4_20_4 (PI34P5K 20 4 20 4): ADP C10H12N5O10P2 + H+ + Pail345p hs 20 4 20 4[c] = ATP C10H12N5O13P3 + Pail34p hs 20 4 20 4[c]
